# rno-miR-216a-5p

Organism: Rattus norvegicus
Source: miRTarBase
Content: experimentally tested microRNA to target interactions; genes are those of the organism named

Repressed targets with strong evidence (1):
- Pten (phosphatase and tensin homolog): Western blot; PMID 22898879
